Water
Danio rerio, Comparative Toxicogenomics Database, MeSH D014867

Interactions in context:
- [Water co-treated with Ions deficiency] results in increased expression of CA2 mRNA (PMID 17299134)
- [Water co-treated with Ions deficiency] results in increased expression of CAHZ mRNA (PMID 17299134)
- [Ozone co-treated with Water] results in increased expression of IL10 mRNA (PMID 26033494)
- [Water co-treated with Ions deficiency] results in increased expression of SLC31A1 mRNA (PMID 17299134)
- [Water co-treated with Ions deficiency] results in increased expression of SLC9A2 mRNA (PMID 17299134)
- [Ozone co-treated with Water] affects the expression of TNF protein (PMID 26033494)
- [Water co-treated with Ions deficiency] results in increased expression of TRPV6 mRNA (PMID 17299134)
- [Water co-treated with Ions deficiency] results in increased expression of TRPV6 protein (PMID 17299134)

Effects on cell and tissue processes:
- [Ozone co-treated with Water] results in increased neutrophil migration, in Torso (PMID 26033494)
